Ortholog: neurotensin
KEGG ortholog K05235
Symbol: NTS

Pathways
Neuroactive ligand-receptor interaction (map04080)

Functional classification
KEGG Orthology (KO) > Brite Hierarchies > Protein families: signaling and cellular processes > Cytokines and neuropeptides
Cytokines and neuropeptides > Neuropeptides > GPCR binding

Genes in model organisms
Homo sapiens (human): NTS
Mus musculus (house mouse): Nts
Rattus norvegicus (rat): Nts
Danio rerio (zebrafish): nts
